wogonin metabolism

Source: MetaCyc pathway diagram

Processes:
1. wogonin + UDP-α-D-glucuronate => wogonin 7-O-β-D-glucuronate + UDP + H+
   catalysed by: baicalein 7-O-glucuronosyltransferase
2. wogonin 7-O-β-D-glucuronate + H2O => D-glucopyranuronate + wogonin
   catalysed by: baicalin-β-D-glucuronidase
3. wogonin + UDP-α-D-glucose => H+ + UDP + wogonin 7-O-β-D-glucoside
   catalysed by: flavonoid 7-O-glucosyltransferase

Identifier: PWY-7213
